Masitinib-resistant KIT mutants

Organism: Homo sapiens
Source: Reactome R-HSA-9669924

Mastinib is a class II tyrosine kinase inhibitor that targets mutant and wild-type FGFR3, PDGFR and c-KIT (Dubreuil, 2009). Masitinib, like imatinib, is effective in inhibiting the activity of juxtamembrane mutant forms of KIT, but is ineffective against many of the mutations in the activation loop and ATP-binding cleft of the receptor (Dubreuil, 2009; Serrano et al, 2019; reviewed in Demetri, 2011).
PMID: 30792533, 21419931, 19789626

Parent pathway: Drug resistance of KIT mutants

Steps:

Reaction 1: Masitinib-resistant KIT mutants do not bind masitinib
Failed reaction: it does not take place, and no products form. Normal inputs: masitinib resistant KIT mutants [plasma membrane] + AB1010 [cytosol]
Activated KIT receptors with oncogenic mutations in the ATP-binding cleft and the activation loop of the kinase are resistant to inhibition with masitinib (Serrano et al, 2019).
Where:
  masitinib resistant KIT mutants = any of c-KIT {L-alanine 829 mutated}, c-KIT {L-aspartic acid 816 mutated}, c-KIT {L-aspartic acid 820 mutated}, c-KIT {L-threonine 670 mutated}, c-KIT {L-valine 654 mutated}
  AB1010 = masitinib [Guide to Pharmacology:5656]
PMID: 30792533

Members (1): KIT